# zinc finger protein 469
KEGG ortholog K27861
Symbol: ZNF469

Diseases:
  Brittle cornea syndrome (H01902)

Functional classification:
  KEGG Orthology (KO) > Brite Hierarchies > Protein families: genetic information processing > Transcription factors
  Transcription factors > Eukaryotic type > Zinc finger > Cys2His2 others

Genes in model organisms:
  Homo sapiens (human): ZNF469
  Mus musculus (house mouse): Zfp469
  Rattus norvegicus (rat): Zfp469
  Danio rerio (zebrafish): znf469

References:
  Abu A et al. Deleterious mutations in the Zinc-Finger 469 gene cause brittle cornea syndrome. Am J Hum Genet 82:1217-22 (2008) doi:10.1016/j.ajhg.2008.04.001
